elzasonan
Homo sapiens, Comparative Toxicogenomics Database, MeSH C556408

Elzasonan affects the activity of protein:
- ADRB2 (PMID 23611293)
